Text mining of the figure suggests these Homo sapiens genes: PNP, ADA, CD38

Caption: Adenosine production and signaling pathway. Following cell death or cellular stress, ATP is rapidly released into the extracellular space through mechanisms such as vesicle exocytosis, ABC transporters, pannexin-1, connexins, and P2X7R. Extracellular ATP can then activate P2X and P2Y receptors or be converted into adenosine via the ectonucleotidases CD39 and CD73. The enzymatic action of CD39 can be reversed by AK and NDPK. Adenosine can also be produced via the CD38-CD203a-CD73 pathway. In addition to ectonucleotidases, alternative membrane-bound phosphatases, including TNAP and PAP, can contribute to adenosine generation. Once generated, extracellular ADO can bind to P1 receptors (A1R, A2AR, A2BR, and A3R), be degraded to inosine by ADA, or be transported into the intracellular space through equilibrative or concentrative nucleoside transporters (ENTs and CNTs, respectively). ATP, adenosine triphosphate; ADP, adenosine diphosphate; AMP, adenosine monophosphate; ABC, ATP-binding cassette; AK, adenylate kinase; NDPK, nucleoside diphosphate kinase; TNAP, tissue-non-specific alkaline phosphatase; PAP, prostatic acid peptidase; ADO, adenosine; ADA, adenosine deaminase; PNP, purine nucleoside phosphorylase
Paper: The progress and prospects of targeting the adenosine pathway in cancer immunotherapy. Yuying Yang, et al. Biomark Res. 2025;13(NA). PMC12090549, F1
Pathway figure: Adenosine production and signaling pathway
